Decreased sperm quantity / quality in the adult, Decreased fertility
Key event 505, AOP-Wiki

Level of organisation: Individual
Component: object fertility (D005298), action decreased
Component: object sperm (CL:0000019), action decreased

Part of:
- Modulation of Adult Leydig Cell Function Subsequent Glucocorticoid Activation in the Fetal Testis (AOP 66, as adverse outcome)
- Modulation of Adult Leydig Cell Function Subsequent to Estradiaol Activation in the Fetal Testis (AOP 67, as adverse outcome)
- Modulation of Adult Leydig Cell Function Subsequent to Alterations in the Fetal Testis Protome (AOP 68, as adverse outcome)